CDCA7: pathway-derived functional interactions
Reactome functional interaction network. Organism: Homo sapiens.

CDCA7 is acted on by [expression control] E2F4, E2F6.